Pathway figure: Potential therapeutic effects of ezetimibe on nonalcoholic fatty liver disease and steatohepatitis (NAFLD and NASH)
Paper: Ezetimibe: Its Novel Effects on the Prevention and the Treatment of Cholesterol Gallstones and Nonalcoholic Fatty Liver Disease. Ornella de Bari, et al. J Lipids. 2012;2012:302847. PMC3216277, Figure 6
Automatic matches of the figure's words to Homo sapiens gene names (unchecked): SREBF1

Caption: Potential therapeutic effects of ezetimibe on nonalcoholic fatty liver disease and steatohepatitis (NAFLD and NASH). On the basis of the lipotoxicity model of NAFLD and NASH [], it has been proposed that metabolites of unesterified fatty acids may induce lipotoxic hepatocellular injury manifested as ER stress, inflammation, apoptosis, necrosis, and dysmorphic features such as ballooning and Mallory-Denk body formation. The generation of lipotoxic metabolites of fatty acids often takes place in parallel with the accumulation of triglyceride droplets (steatosis) in the liver. A high-fat diet often causes insulin resistance, a state that is associated with hyperinsulinemia and hyperglycemia. Because insulin resistance promotes an excessive flow of fatty acids from adipose tissue and also impairs peripheral glucose disposal, these alterations increase the need for fatty acid disposal in the liver through oxidative pathways and through the formation of triglyceride which is then either stored temporarily as lipid droplets or secreted as VLDL. Furthermore, elevated blood insulin and glucose activate transcription factors SREBP-1c to increase hepatic lipogenic gene expression. In addition, intestinal cholesterol absorption promotes hepatic lipogenesis via cholesterol-dependent activation of LXR. Ezetimibe treatment could block (i) intestinal fatty acid absorption, which could reduce a delivery of fatty acids from the gut to the adipose tissue through the chylomicron pathway; (ii) diet-induced insulin resistance in part by reducing intestinal fatty acid absorption; (iii) cholesterol-driven lipogenesis by inhibiting intestinal cholesterol absorption, which together may substantially reduce the burden of fatty acids on the liver. ER: endoplasmic reticulum; LXR: liver X receptor; SREBP-1c: sterol regulatory element-binding protein-1c.
